IL23A: pathway-derived functional interactions
Reactome functional interaction network. Organism: Homo sapiens.

IL23A acts on [activation, same complex, shared input] STAT3, STAT4.
IL23A acts on [activation, same reaction] PIK3CA, PIK3R1.
IL23A acts on [activation] NFKB1, NFKBIA, RELA, STAT1, STAT5A.
IL23A acts on [catalysis] IRS1, IRS2, PIK3CB, SHC1, SLA2, SOS1, SOS2.
IL23A acts on and is inhibited (-) by [activation, inhibition] IFNG.
IL23A is acted on by [catalysis] P4HB.
IL23A is functionally linked, without direction, to [same complex, shared input] CXCL8, CXCR2, IL12B, IL12RB1, IL12RB2, IL15, IL21, IL23R, IL2RB, IL6ST, JAK2, SOCS3, TYK2.
IL23A is functionally linked, without direction, to [same reaction] IL18, IL18R1, IL18RAP, IL2.